GDPglucose sugarphosphohydrolase
KEGG reaction R01233

[Equation]
GDP-glucose + H2O <=> GMP + D-Glucose 1-phosphate

[Compounds]
- H2O (C00001, H2O)
- D-Glucose 1-phosphate (C00103, C6H13O9P)
- GMP (C00144, C10H14N5O8P)
- GDP-glucose (C00394, C16H25N5O16P2)

[Substrate-product pairs]
- D-Glucose 1-phosphate / GDP-glucose (RC00002)
- GMP / GDP-glucose (RC00002)

[Pathways]
- Starch and sucrose metabolism (map00500)
- Metabolic pathways (map01100)

[Enzymes]
- (EC 3.6.1.-)

[Cross-references]
- RHEA: 62179
